CC2D2A: pathway-derived functional interactions
Reactome functional interaction network. Organism: Homo sapiens.

- CC2D2A acts on [catalysis] RAB8A.
- CC2D2A is acted on by [activation] SEPTIN2.
- CC2D2A is functionally linked, without direction, to [same complex, shared input] ACTR1A, AKAP9, ALMS1, C2CD3, CDK1, CDK5RAP2, CEP131, CEP135, CEP152, CEP162, CEP164, CEP192, CEP250, CEP290, CEP41, CEP43, CEP57, CEP63, CEP70, CEP72, CEP76, CEP78, CEP83, CEP89, CETN2, CKAP5, CLASP1, CNTRL, CPAP, CSNK1D, CSNK1E, DCTN1, DCTN2, DCTN3, DYNC1H1, DYNC1I2, DYNLL1, FBF1, HAUS1, HAUS2, HAUS3, HAUS4, HAUS5, HAUS6, HAUS7, HAUS8, HSP90AA1, IQCB1, KIF24, MAPRE1, MARK4, NDE1, NEDD1, NEK2, NINL, NPHP1, NPHP4, ODF2, OFD1, PAFAH1B1, PCM1, PCNT, PLK1, PLK4, PPP2R1A, PRKACA, PRKAR2B, RAB11A, RAB3IP, RPGRIP1L, SCLT1, SDCCAG8, SFI1, SSNA1, TTBK2, TUBA1A, TUBA4A, TUBB, TUBB4A, TUBB4B, TUBG1, YWHAE, YWHAG.
- CC2D2A is functionally linked, without direction, to [same complex] AHI1, B9D1, B9D2, MKS1, TCTN1, TCTN2, TCTN3, TMEM216, TMEM67.